Proximal components of the TNF signaling pathway
Alternative splicing regulation in tumor necrosis factor-mediated inflammation. Eduardo López-Urrutia, et al. Oncol Lett. 2017 Nov;14(5):5114-5120. PMC5656035, Figure 3

Proximal components of the TNF signaling pathway. TNFR1 transduces apoptotic signals through the recruitment of FADD and caspase 8, and inflammatory signals through the recruitment of RIP1 and TRAF2. TNFR2 binds TRAF1 and TRAF2 in order to transduce inflammation signals. IKK is an enzyme involved in the degradation of the inhibitor IKB, which binds NF-κB to inhibit its function. NF, nuclear factor; TNF, tumor necrosis factor; TNFR1, TNF receptor type 1; FADD, Fas-associated death domain protein; RIP1, receptor-interacting protein 1; TRAF1, TNF-receptor-associated factor 1; IKK, inhibitor of NF-κB kinase.

Possible Homo sapiens genes, matched automatically to the figure's text: TRADD, TRAF2, FADD, TRAF1
